Nitrogen metabolism in Acinetobacter baumannii ATCC 19606 = CIP 70.34 = JCM 6841
Subsystem of Curated model of A. baumannii ATCC 19606 (BioModels MODEL2406250008), a genome-scale metabolic model of Acinetobacter baumannii ATCC 19606 = CIP 70.34 = JCM 6841. It holds 11 reactions and 14 genes.

reaction | equation | compartment | EC | gene rule | PMID
L-glutamate:NAD+ oxidoreductase (transaminating) | 2 L-Glutamate + NAD+ → L-Glutamine + 2-Oxoglutarate + NADH + H+ | cytoplasm | 1.4.1.14 | PROKKA_01458 and PROKKA_01459 | -
L-Glutamate:NADP+ oxidoreductase (transaminating) | 2 L-Glutamate + NADP+ → L-Glutamine + 2-Oxoglutarate + NADPH + H+ | cytoplasm | 1.4.1.13 | PROKKA_02603 and PROKKA_01459 | -
L-glutamate:NAD+ oxidoreductase (deaminating) | L-Glutamate + NAD+ + H2O → 2-Oxoglutarate + Ammonia + NADH + H+ | cytoplasm | 1.4.1.2, 1.4.1.3 | PROKKA_01509 or PROKKA_00288 | -
L-Glutamate:NADP+ oxidoreductase (deaminating) | L-Glutamate + NADP+ + H2O → 2-Oxoglutarate + Ammonia + NADPH + H+ | cytoplasm | 1.4.1.3, 1.4.1.4, 1.4.1.13 | PROKKA_01509 or PROKKA_00288 | -
L-Glutamate:ammonia ligase (ADP-forming) | L-Glutamate + Ammonia + ATP → L-Glutamine + ADP + Orthophosphate | cytoplasm | 6.3.1.2 | PROKKA_02198 or PROKKA_02507 | -
Nitrite:(acceptor) oxidoreductase | Nitrate + 2 Ferrocytochrome c + H2O → 2 Ferricytochrome c + Nitrite + 2 H+ | cytoplasm | 1.7.99.4 | PROKKA_02618 | -
ammonia:NAD+ oxidoreductase | Nitrite + 3 NADH + 3 H+ → 3 NAD+ + Ammonia + 2 H2O | cytoplasm | 1.7.1.4, 1.7.1.15 | PROKKA_02616 and PROKKA_02617 | -
ammonia:NADP+ oxidoreductase | Nitrite + 3 NADPH + 3 H+ → 3 NADP+ + Ammonia + 2 H2O | cytoplasm | 1.7.1.4 | PROKKA_02616 | -
2-nitropropane dioxygenase | Oxygen + 2 2-Nitropropane ⇌ 2 Acetone + 2 Nitrite | cytoplasm | 1.13.11.32 | PROKKA_02077 or PROKKA_03722 | -
Spontaneous reaction of CO2 dissociation | CO2 + H2O → HCO3- + H+ | cytoplasm | - | - | -
D-amino acid dehydrogenase | D-Alanine + FAD → Pyruvate + Ammonia + FADH2 | cytoplasm | 1.4.99.1 | PROKKA_02639 or PROKKA_01007 | -